C1galt1 (MGI:MGI:2151071)
Organism: Mus musculus
Type: Gene Ontology causal activity model

Annotated activities:
- C1galt1 has galactosyltransferase activity [sequence orthology: PMID 11677243]
- C1galt1 acts causally upstream of or within angiogenesis [mutant phenotype: PMID 14745002]
- C1galt1 acts causally upstream of or within intestinal epithelial cell development [mutant phenotype: PMID 21383503]
- C1galt1 acts causally upstream of or within protein O-linked glycosylation via N-acetylgalactosamine [sequence orthology: PMID 11677243]
- C1galt1 acts causally upstream of or within protein O-linked glycosylation [mutant phenotype: PMID 21383503]